Pathway figure: Impact of bariatric surgery on serum tryptophan–kynurenine pathway metabolites
Paper: The impact of bariatric surgery on serum tryptophan–kynurenine pathway metabolites. Kai Tai Derek Yeung, et al. Sci Rep. 2022;12:294. PMC8741964, F1
Text mining of the figure suggests these Homo sapiens genes: KYNU, KMO, QPRT

Caption: Tryptophan metabolism via kynurenine and serotonin metabolic routes. Underlined metabolites were quantified in this study. *Indicates key metabolites discussed in this study. Key: TPH tryptophan hydroxylase, TDO tryptophan 2,3-dioxygenase, IDO indoleamine 2,3-dioxygenase, KAT kynurenine aminotransaminase, KMO kynurenine 3 monooxygenase, KYNU kynureninase, Vit B6 pyridoxal 5-phosphate, Vit B2 Flavin Adenine Dinocleotide, 5-HIAA 5-Hydroxyindoleacetic acid, NAD nicotinamide adenine dinucleotide, QPRT quinolinate phosphoribosyltransferase.
